Hippo-YAP pathway in various cardiovascular diseases: Focusing on the inflammatory response
The Hippo-YAP pathway in various cardiovascular diseases: Focusing on the inflammatory response. Ancheng Zheng, et al. Front Immunol. 2022;13:971416. PMC9433876, F1

Overview of the Hippo-YAP pathway. The core components of the Hippo-YAP pathway contain kinases mammalian Ste20-like kinases 1/2 (MST1/2) and Large tumor suppressor homolog 1/2 (LATS1/2), their cofactors Salvador (SAV) and scaffolding proteins MOB domain kinase activator 1A/B (MOB1A/B), the transcription co-activators Yes-associated protein (YAP) and transcriptional co-activator with PDZ-binding motif (TAZ) and the TEAD1–TEAD4 family of transcription factors. When the Hippo-YAP pathway is at the “ON” status (red), phosphorylated MST1/2 activates the phosphorylation of LATS1/2, which in turn phosphorylate and promote the degradation of the YAP and TAZ. When the Hippo-YAP pathway in at the “OFF” status (green), YAP/TAZ are dephosphorylated and accumulate in the nucleus, where they bind with TEADs to induce gene transcription. Various upstream mediators, such as adhesion proteins, mechanotransduction, and other signaling pathways, directly or indirectly to regulate the activity of YAP. For relationship among signalings, arrow represents positive regulation and transverse line represents negative regulation. AMOT, angiomotin; GPCR, G protein–coupled receptors; KIBRA, kidney and brain protein; NF2, neurofibromin 2; RASSF1A, ras association domain-containing protein 1A; VGL, vestigial like family.

Automatic matches of the figure's words to Homo sapiens gene names (unchecked): CDH1, MST1, LATS2, LATS1, NF2
